Reaction: H+ + NADPH + O2 + Tetrahydroalstonine <-> 2 H2O + NADP+ + Alstonine (SABIO-RK)

Catharanthus roseus: With reduced flavin or flavoprotein as one donor, and incorporation of one atom of oxygen (EC 1.14.14), CYP71AY1 (W8JDE2). Source: Sarpagan bridge enzyme has substrate-controlled cyclization and aromatization modes (PMID 29942076).
  Tetrahydroalstonine + O2 + H+ + NADPH => NADP+ + H2O + Alstonine; tissue stem; rate law Michaelis-Menten; recombinant; 30 °C; concentration(Tetrahydroalstonine) 0 to 0.0003 M, Vmax 1.163e-11 ± 7.32e-13 mol s^-1 g^-1, concentration(NADPH) 0.0002 M, concentration(unknown compound) 1 mg/ml, Km(Tetrahydroalstonine) 1.961e-05 ± 4.88e-06 M